# HLA-A
Type: protein
Organism: Homo sapiens
Identifier: P04439
Protein name: HLA class I histocompatibility antigen, A alpha chain

Curated causal relations that act on it:
CIITA (MHC class II transactivator) increases the expression of HLA-A by transcriptional regulation (indirect).
  Evidence (PMID 10329350; Homo sapiens, B-lymphocyte): Transfection of CIITA in JEG-3 cells also upregulated functional HLA-B and HLA-C expression.

MYC (Myc proto-oncogene protein) represses the expression of HLA-A by transcriptional regulation (indirect).
  Evidence (PMID 8206526; Homo sapiens): In melanoma, HLA class I expression is suppressed by overexpression of the c-myc oncogene.

PRKCA (Protein kinase C alpha type) acts, with unknown effect, on HLA-A by phosphorylation at Ser359 (SAQGSDVsLTACKV).
  Evidence (PMID 2941417): As shown in Fig. 6A, the HLA heavy chain was phosphorylated by kinase C.   The major site of in vivo phosphorylation of the HLA-B7 heavy chain was localized to Ser-335 which is conserved in all specificitie

SRC (Proto-oncogene tyrosine-protein kinase Src) acts, with unknown effect, on HLA-A by phosphorylation at Tyr344 (SDRKGGSyTQAASSD).
  Evidence (PMID 6304688; Homo sapiens): Hla-a2 and hla-b7 antigens are phosphorylated in vitro by rous sarcoma virus kinase (pp60v-src) at a tyrosine residue encoded in a highly conserved exon of the intracellular domain.